MNXR108003: R03175

Reaction: (2S)-2-methylbutanoyl-CoA = branched-chain fatty acid
Not balanced or not checked.

The same reaction in each source database:
- KEGG R03175: (S)-2-Methylbutanoyl-CoA <=> Branched chain fatty acid
- ModelSEED rxn06336 (R03175): 2-Methylbutyryl-CoA = Branched chain fatty acid
- ModelSEED rxn39384: (S)-2-Methylbutanoyl-CoA = Branched chain fatty acid
